Type: synthetic organic

Targets:
CYP11B1 (inhibitor, inhibition; pKi 7.5; bovine; PMID 8340925)
CYP19A1 [CYP19A1] (inhibitor, inhibition; pKi 8.1; human; PMID 8340925)
CYP3A4 (pKi 7.6; PMID 8340925)
CYP51A1 [CYP51A1] (inhibitor, inhibition; pKi 9.1; human; PMID 8340925)

Ligand: azalanstat